Regulated entity: FOXO1
Type: protein
Organism: Homo sapiens
Identifier: Q12778
Protein name: Forkhead box protein O1

Curated causal relations that act on it:
1. SIRT1 (NAD-dependent protein deacetylase sirtuin-1) up-regulates the activity of FOXO1 by deacetylation.
  Evidence (PMID 22395773; Homo sapiens, skeletal muscle): SIRT1 controls the acetylation of FOXO transcription factors, which are important regulators of lipid and glucose metabolism as well as stress response. On the other hand, SIRT1 can also stimulate the gluconeogenic transcriptional program by deacetylating and activating FOXO1.
2. CDC25A (M-phase inducer phosphatase 1) up-regulates the activity of FOXO1 by dephosphorylation.
  Evidence (PMID 21670150; Homo sapiens): In this study, we revealed that Cdc25A enhances Foxo1 stability by dephosphorylating Cdk2, and Foxo1 was shown to directly regulate transcription of the metastatic factor MMP1.
3. DUSP6 (Dual specificity protein phosphatase 6) up-regulates FOXO1 by dephosphorylation.
  Evidence (PMID 22521266; Homo sapiens): Phosphorylated foxo1 is inactive and retained in the cytosol. Mkp-3 mediated dephosphorylation activates foxo1 and subsequentially promotes its nuclear translocation and binding to the promoters of gluconeogenic genes, such as phosphoenolpyruvate carboxykinase (pepck) and glucose-6-phosphatase (g6pase).
4. DUSP6 (Dual specificity protein phosphatase 6) up-regulates the activity of FOXO1 by dephosphorylation at Ser256 (SPRRRAAsMDNNSKF).
  Evidence (PMID 22848439; Homo sapiens): It has been previously demonstrated that MKP-3 dephosphorylates FOXO1 on Ser256 and promotes nuclear translocation of FOXO1 , which subsequentially binds to the promoters of gluconeogenic genes and turns on the gluconeogenic program. We also reported that MKP-3 can activate FOXO1 by at least dephosphorylating Ser 256, one of the Akt phosphorylation sites xref .
5. AMPK (complex: PRKAB2, PRKAG1, PRKAA2, PRKAA1, PRKAG3, PRKAG2, PRKAB1) up-regulates FOXO1 by phosphorylation.
  Evidence (PMID 18394876; Homo sapiens): The energy sensor AMP-activated protein kinase (AMPK) has been shown to directly phosphorylate FoxO factors at six regulatory sites that are distinct from the Akt phosphorylation sites, resulting in FoxO activation.
6. CDK4 (Cyclin-dependent kinase 4) up-regulates the activity of FOXO1 by phosphorylation at Ser430 (KYTYGQSsMSPLPQM).
  Evidence (PMID 23469153; Homo sapiens): In summary, our study showed that Cdk4 phosphorylates and activates PAX3-FOXO1, thereby promoting its oncogenic function. These findings suggest that Cdk4 phosphorylates the Ser 430 residue of PAX3-FOXO1 in vitro .
7. MAPKAPK5 (MAP kinase-activated protein kinase 5) up-regulates the activity of FOXO1 by phosphorylation.
  Evidence (PMID 23878308; Homo sapiens): The kinase MK5 phosphorylates and activates Foxo1 at serine 215, and this modification is required for Foxo1 to induce Rag transcription.
8. PRKAA1 (5'-AMP-activated protein kinase catalytic subunit alpha-1) up-regulates FOXO1 by phosphorylation; acting in AMPK.
  Evidence (PMID 17900900; Homo sapiens): The energy sensor amp-activated protein kinase (ampk) has been shown to directly phosphorylate foxo factors at six regulatory sites that are distinct from the akt.
9. PRKG2 (cGMP-dependent protein kinase 2) up-regulates the activity of FOXO1 by phosphorylation at Ser152 (LAGQPRKsSSSRRNA), Ser319 (TFRPRTSsNASTISG).
  Evidence (PMID 22393355; Homo sapiens): Biochemical assays using mammalian cGKII and FoxO1 reveal that cGKII enhances the transcriptional activity of FoxO1 through phosphorylation of the FoxO1 S319 site in the same manner as LRRK2. We found that cGKII also phosphorylates FoxO1 at S152–155 and that these residues are major sites of phosphorylation in FoxO-N (Fig.
  Evidence (PMID 22393355; Homo sapiens): Biochemical assays using mammalian cGKII and FoxO1 reveal that cGKII enhances the transcriptional activity of FoxO1 through phosphorylation of the FoxO1 S319 site in the same manner as LRRK2.
10. STK4 (Serine/threonine-protein kinase 4) up-regulates FOXO1 by phosphorylation at Ser212 (SSAGWKNsIRHNLSL).
  Evidence (PMID 22898666; Homo sapiens, T-lymphocyte, skin): Bonni and coworkers demonstrated that mst1 can phosphorylate foxo3 (and subsequently, foxo1) principally ser207 (ser212 in foxo1), a conserved site in the forkhead domain. This phosphorylation interdicts 14-3-3 binding, promotes foxo nuclear residence and transcriptional activity. The other major signaling modules that directly regulate the activity of the foxo factors include the stress-activated jun-n-terminal kinase (jnk), the mammalian ortholog of the ste20-like protein kinase (mst1), and the deacetylase sirt1.
  Evidence (PMID 18394876; Homo sapiens): Bonni and coworkers demonstrated that mst1 can phosphorylate foxo3 (and subsequently, foxo1) principally ser207 (ser212 in foxo1), a conserved site in the forkhead domain. This phosphorylation interdicts 14-3-3 binding, promotes foxo nuclear residence and transcriptional activity. The other major signaling modules that directly regulate the activity of the foxo factors include the stress-activated jun-n-terminal kinase (jnk), the mammalian ortholog of the ste20-like protein kinase (mst1), and the deacetylase sirt1.
11. INS (Insulin) down-regulates the activity of FOXO1 (indirect).
  Evidence (PMID 10358076; Homo sapiens): Insulin disrupts irs-dependent transactivation by fkhr, and phosphorylation of ser-256 by pkb is necessary and sufficient to mediate this effect.
12. SIRT1 (NAD-dependent protein deacetylase sirtuin-1) destabilizes FOXO1 by deacetylation.
  Evidence (PMID 24003218; Mus musculus, skeletal muscle): SIRT1 overexpression reduces muscle wasting by blocking the activation of FoxO1 and 3
13. AKT (protein family: AKT1, AKT2, AKT3) down-regulates the activity of FOXO1 by phosphorylation at Thr24 (LPRPRSCtWPLPRPE), Ser319 (TFRPRTSsNASTISG), Ser256 (SPRRRAAsMDNNSKF).
  Evidence (PMID 21440011; Homo sapiens): Phosphorylation of FoxOs by Akt inhibits transcriptional functions of FoxOs and contributes to cell survival, growth and proliferation.The PI3K/Akt signaling regulates cell proliferation and survival in part by phosphorylating FoxOs to promote their interaction with 14-3-3 protein that results in nuclear exclusion and eventual ubiquitin proteasome pathway (UPP)-dependent degradation of FoxOs
  Evidence (PMID 21798082; Homo sapiens): Akt inactivates protein degradation by phosphorylating and thus repressing the transcription factors of the foxo family, and stimulates protein synthesis via the mammalian target of rapamycin (mtor) and glycogen synthase kinase 3b (gsk3b).
  Evidence (PMID 18423396; Mus musculus, MEF cell): Akt1/PKBalpha was found to be the major regulator of phosphorylation and nuclear export of FoxO1, whose presence in the nucleus strongly attenuates adipocyte differentiation
  Evidence (PMID 10377430; in vitro, CV-1 cell): Here we show that the activation of phosphatidylinositol 3 (PI3) kinase by extracellular growth factors induces phosphorylation, nuclear export, and transcriptional inactivation of FKHR1, a member of the FKHR subclass of the forkhead family of transcription factors. Protein kinase B (PKB)/Akt, a key mediator of PI3 kinase signal transduction, phosphorylated recombinant FKHR1 in vitro at threonine-24 and serine-253. Mutants FKHR1(T24A), FKHR1(S253A), and FKHR1(T24A/S253A) were resistant to both PKB/Akt-mediated phosphorylation and PI3 kinase-stimulated nuclear export.
  Evidence (PMID 11237865; Homo sapiens): The transcription factor, forkhead in rhabdomyosarcoma (fkhr), is phosphorylated at three amino acid residues (thr-24, ser-256 and ser-319) by protein kinase b (pkb)alpha.Fkhr (forkhead in rhabdomyosarcoma), afx (all1 fused gene from chromosome x) and fkhrl1 (fkhr-like 1) are phosphorylated directly by pkb in cells, preventing them from stimulating gene transcription and leading to their exit from the nucleus
  Evidence (PMID 10377430; in vitro, CV-1 cell): Here we show that the activation of phosphatidylinositol 3 (PI3) kinase by extracellular growth factors induces phosphorylation, nuclear export, and transcriptional inactivation of FKHR1, a member of the FKHR subclass of the forkhead family of transcription factors. Protein kinase B (PKB)/Akt, a key mediator of PI3 kinase signal transduction, phosphorylated recombinant FKHR1 in vitro at threonine-24 and serine-253. Mutants FKHR1(T24A), FKHR1(S253A), and FKHR1(T24A/S253A) were resistant to both PKB/Akt-mediated phosphorylation and PI3 kinase-stimulated nuclear export. These results indicate that phosphorylation by PKB/Akt negatively regulates FKHR1 by promoting export from the nucleus.
  Evidence (PMID 30519351; Homo sapiens, PANC-1 cell): The results showed that TNC induced the cytoplasmic translocation of pFOXO1 via regulation of AKT activation. As shown in Fig. 3C, stimulation of PANC-1 cells with exogenous TNC markedly increased the phosphorylation of AKT and FOXO1. Our study showed that pFOXO1 translocates from the nucleus to the cell cytoplasm after exogenous TNC treatment, which indicates that its transcriptional activity was inhibited.
14. AKT1 (RAC-alpha serine/threonine-protein kinase) down-regulates the activity of FOXO1 by phosphorylation at Ser256 (SPRRRAAsMDNNSKF), Thr24 (LPRPRSCtWPLPRPE).
  Evidence (PMID 18423396; Mus musculus, MEF cell): Akt1/PKBalpha was found to be the major regulator of phosphorylation and nuclear export ofFoxO1, whose presence in the nucleus strongly attenuates adipocyte differentiation.
  Evidence (PMID 10377430; in vitro, CV-1 cell): Here we show that the activation of phosphatidylinositol 3 (PI3) kinase by extracellular growth factors induces phosphorylation, nuclear export, and transcriptional inactivation of FKHR1, a member of the FKHR subclass of the forkhead family of transcription factors. Protein kinase B (PKB)/Akt, a key mediator of PI3 kinase signal transduction, phosphorylated recombinant FKHR1 in vitro at threonine-24 and serine-253. Mutants FKHR1(T24A), FKHR1(S253A), and FKHR1(T24A/S253A) were resistant to both PKB/Akt-mediated phosphorylation and PI3 kinase-stimulated nuclear export.
15. AKT1 (RAC-alpha serine/threonine-protein kinase) destabilizes FOXO1 by phosphorylation.
  Evidence (PMID 21440011; Homo sapiens): Phosphorylation of FoxOs by Akt inhibits transcriptional functions of FoxOs and contributes to cell survival, growth and proliferation.The PI3K/Akt signaling regulates cell proliferation and survival in part by phosphorylating FoxOs to promote their interaction with 14-3-3 protein that results in nuclear exclusion and eventual ubiquitin proteasome pathway (UPP)-dependent degradation of FoxOs
16. AKT1 (RAC-alpha serine/threonine-protein kinase) down-regulates FOXO1 by phosphorylation at Ser319 (TFRPRTSsNASTISG).
  Evidence (PMID 11237865; Homo sapiens): The transcription factor, forkhead in rhabdomyosarcoma (FKHR), is phosphorylated at three amino acid residues (Thr-24, Ser-256 and Ser-319) by protein kinase b (PKB)alpha. FKHR (forkhead in rhabdomyosarcoma), AFX (all1 fused gene from chromosome x) and FKHRL1 (FKHR-like 1) are phosphorylated directly by PKB in cells, preventing them from stimulating gene transcription and leading to their exit from the nucleus.
  Evidence (PMID 21798082; Homo sapiens): Akt inactivates protein degradation by phosphorylating and thus repressing the transcription factors of the FoxO family, and stimulates protein synthesis via the mammalian target of rapamycin (mTOR) and glycogen synthase kinase 3b (GSK3B).
17. AKT2 (RAC-beta serine/threonine-protein kinase) down-regulates the activity of FOXO1 by phosphorylation at Ser256 (SPRRRAAsMDNNSKF), Thr24 (LPRPRSCtWPLPRPE).
  Evidence (PMID 10377430; Homo sapiens): Our results demonstrate that pkb/akt directly phosphorylates fkhr1, a member of the closely related fkhr subclass of the forkhead family of transcription factors, on at least two residues (threonine-24 and serine-253). These results indicate that phosphorylation by pkbyakt negatively regulates fkhr1 by promoting export from the nucleus.
18. CDK1 (Cyclin-dependent kinase 1) down-regulates FOXO1 by phosphorylation at Ser249 (EGGKSGKsPRRRAAS).
  Evidence (PMID 18408765; Homo sapiens, prostate gland cancer cell): Overexpression of cdk1 inhibits the transcriptional activity of foxo1 in pca cells through s249 phosphorylation on foxo1.
19. CDK2 (Cyclin-dependent kinase 2) down-regulates FOXO1 by phosphorylation at Ser249 (EGGKSGKsPRRRAAS).
  Evidence (PMID 17038621; Homo sapiens): Cdk2 specifically phosphorylated foxo1 at serine-249 (ser249) in vitro and in vivo. Phosphorylation of ser249 resulted in cytoplasmic localization and inhibition of foxo1.
20. CSNK1A1 (Casein kinase I isoform alpha) down-regulates FOXO1 by phosphorylation.
  Evidence (PMID 19188143; Homo sapiens, breast cancer cell, prostate gland cancer cell, leukemia cell, glioblastoma cell): Additionally, ck1, dyrk1a, and cdk2 also phosphorylate foxos at various sites to inhibit foxos activity
21. CSNK1G1 (Casein kinase I isoform gamma-1) down-regulates the activity of FOXO1 by phosphorylation at Ser325 (SSNASTIsGRLSPIM), Ser322 (PRTSSNAsTISGRLS).
  Evidence (PMID 11980723; in vitro): Phosphorylation of Ser319 forms a consensus sequence for phosphorylation by CK1, allowing it to phosphorylate Ser322, which in turn primes the CK1-catalysed phosphorylation of Ser325   Multisite phosphorylation of the region containing Ser319, Ser322, Ser325 and Ser329 provides a signal for the nuclear exclusion of FKHR
22. DYRK1A (Dual specificity tyrosine-phosphorylation-regulated kinase 1A) down-regulates the activity of FOXO1 by phosphorylation at Ser329 (STISGRLsPIMTEQD).
  Evidence (PMID 11311120; Homo sapiens, muscle, skeletal muscle): The kinase dyrk1a phosphorylates the transcription factor fkhr at ser329 in vitro, a novel in vivo phosphorylation siteser(329) phosphorylation also decreases the ability of fkhr to stimulate gene transactivation and reduces the proportion of fkhr present in the nucleus
23. DYRK1A (Dual specificity tyrosine-phosphorylation-regulated kinase 1A) down-regulates FOXO1 by phosphorylation.
  Evidence (PMID 19188143; Homo sapiens, breast cancer cell, prostate gland cancer cell, leukemia cell, glioblastoma cell): Additionally, ck1, dyrk1a, and cdk2 also phosphorylate foxos at various sites to inhibit foxos activity.
24. MAST4 (Microtubule-associated serine/threonine-protein kinase 4) down-regulates the activity of FOXO1 by phosphorylation.
  Evidence (PMID 29066835; Homo sapiens): MAST4 phosphorylation of FOXO1 regulates RTKN2 expression.
25. MELK (Maternal embryonic leucine zipper kinase) down-regulates the quantity of FOXO1 by phosphorylation.
  Evidence (PMID 28938528; Homo sapiens): Direct phosphorylation of FOXO1 and FOXO3 by MELK. Our findings revealed that siRNA mediated MELK knockdown increased protein levels of FOXO1 and FOXO3, which might increase p21 transcriptional level in a p53 independent manner.
26. NLK (Serine/threonine-protein kinase NLK) down-regulates the activity of FOXO1 by phosphorylation at Ser329 (STISGRLsPIMTEQD).
  Evidence (PMID 20061393; Chlorocebus aethiops, COS-1 cell; done): Here, we report that the transforming growth factor-beta-activated kinase (TAK1)-Nemo-like kinase (NLK) pathway negatively regulates FOXO1. We show that NLK binds and phosphorylates FOXO1 at Pro-directed Ser/Thr residues in the transactivation domain. The phosphorylation by TAK1-NLK pathway inhibits the transcriptional activity of FOXO1 and excludes FOXO1 from the nucleus, which is independent of phosphatidylinositol 3-kinase/Akt pathway.
27. PAK1 (Serine/threonine-protein kinase PAK 1) down-regulates the activity of FOXO1 by phosphorylation.
  Evidence (PMID 12560069; Homo sapiens): Pak1 efficiently phosphorylated GST-FKHR.
28. PKN1 (Serine/threonine-protein kinase N1) down-regulates FOXO1 by phosphorylation at Ser256 (SPRRRAAsMDNNSKF).
  Evidence (PMID 12560069; Homo sapiens, breast cancer cell): Furthermore, estrogen induced phosphorylation and perinuclear localization of the cell survival forkhead transcription factor fkhr in the cytoplasm in a pak1-dependent manner. In addition, pak1 directly interacted with fkhr and phosphorylated it. The noticed phosphorylation-dependent exclusion of fkhr from the nucleus impaired the ability of fkhr to activate its target fas ligand promoter containing the fkhr binding motif (fre) in cells treated with estrogen or expressing catalytically active pak1.
29. PLK1 (Serine/threonine-protein kinase PLK1) down-regulates the activity of FOXO1 by phosphorylation.
  Evidence (PMID 32704044; Homo sapiens): In conclusion, we provide evidence that PLK1-dependent phosphorylation of FOXO1 induces its nuclear exclusion and negatively regulates FOXO1 transcriptional activity in PCa. We previously demonstrated that PLK1 inhibits the transcriptional activity of FOXO1 by promoting its nuclear exclusion in U2OS cells .
30. SGK1 (Serine/threonine-protein kinase Sgk1) down-regulates the activity of FOXO1 by phosphorylation at Thr24 (LPRPRSCtWPLPRPE).
  Evidence (PMID 19965929; Mus musculus): We demonstrate that SGK1 affects differentiation by direct phosphorylation of Foxo1, thereby changing its cellular localization from the nucleus to the cytosol. In addition we show that SGK1-/- cells are unable to relocalize Foxo1 to the cytosol in response to dexamethasone.
31. AKT (protein family: AKT1, AKT2, AKT3) down-regulates FOXO1 by relocalization.
  Evidence (PMID 18423396; Mus musculus, MEF cell): Akt1/PKBalpha was found to be the major regulator of phosphorylation and nuclear export of FoxO1, whose presence in the nucleus strongly attenuates adipocyte differentiation
32. AKT1 (RAC-alpha serine/threonine-protein kinase) down-regulates FOXO1 by relocalization.
  Evidence (PMID 18423396; Mus musculus, MEF cell): Akt1/PKBalpha was found to be the major regulator of phosphorylation and nuclear export of FoxO1, whose presence in the nucleus strongly attenuates adipocyte differentiation.
33. TSC22D3 (TSC22 domain family protein 3) down-regulates the activity of FOXO1 by relocalization.
  Evidence (PMID 20018851; Homo sapiens, HL-60 cell): GILZ inhibits FOXO1, FOXO3, and FOXO4 transcriptional activities measured with natural or synthetic FOXO-responsive promoters in HL-60 cells.
34. ITCH (E3 ubiquitin-protein ligase Itchy homolog) destabilizes FOXO1 by ubiquitination.
  Evidence (PMID 29685903; Homo sapiens): Mechanistically, Itch ubiquitinates Foxo1 for proteasomal degradation.